Organism: Rhodospirillum rubrum (strain ATCC 11170 / ATH 1.1.1 / DSM 467 / LMG 4362 / NCIMB 8255 / S1)

Sub-pathway: phosphatidylethanolamine from CDP-diacylglycerol
Step 2 of 2: Phosphatidylserine decarboxylase proenzyme, gene psd (Rru_A3585), UniProt Q2RNB6, EC 4.1.1.65
  a 1,2-diacyl-sn-glycero-3-phospho-L-serine + H(+) = a 1,2-diacyl-sn-glycero-3-phosphoethanolamine + CO2 [RHEA:20828]
  Cofactors: pyruvate
  Location: Cell membrane; Peripheral membrane protein
  Function: Catalyzes the formation of phosphatidylethanolamine (PtdEtn) from phosphatidylserine (PtdSer).
  Evidence for the pathway: by sequence model

Pathway: phosphatidylethanolamine biosynthesis (phospholipid metabolism) in Rhodospirillum rubrum (strain ATCC 11170 / ATH 1.1.1 / DSM 467 / LMG 4362 / NCIMB 8255 / S1).
